RHEA:65188: berkeleyone B + 2-oxoglutarate + O2 = berkeleydione + succinate + CO2 + H2O

Left side:
- berkeleyone B: CHEBI:69025; formula C26H34O7, charge 0; SMILES C=C1[C@@]2(C)C[C@@H]3[C@](C)(CC=C4C(C)(C)OC(=O)CC[C@]43C)[C@]1(C(=O)OC)C(=O)[C@@](C)(O)C2=O
- 2-oxoglutarate [2-oxoglutarate(2−)]: CHEBI:16810; formula C5H4O5, charge -2; SMILES O=C([O-])CCC(=O)C(=O)[O-]
- O2 [dioxygen]: CHEBI:15379; formula O2, charge 0; SMILES O=O
Right side:
- berkeleydione: CHEBI:69021; formula C26H32O7, charge 0; SMILES C=C1[C@@]2(C)C[C@H]3C(C)=C4CC(=O)OC(C)(C)C4=CC[C@]3(C)[C@]1(C(=O)OC)C(=O)[C@@](C)(O)C2=O
- succinate [succinate(2−)]: CHEBI:30031; formula C4H4O4, charge -2; SMILES O=C([O-])CCC(=O)[O-]
- CO2 [carbon dioxide]: CHEBI:16526; formula CO2, charge 0; SMILES O=C=O
- H2O [water]: CHEBI:15377; formula H2O, charge 0; SMILES O
Reaction SMILES (left to right): [H][C@@]12C[C@]3(C)C(=C)[C@@](C(=O)OC)(C(=O)[C@@](C)(O)C3=O)[C@@]1(C)CC=C1C(C)(C)OC(=O)CC[C@]12C.O=C([O-])CCC(=O)C(=O)[O-].O=O>>[H][C@@]12C[C@]3(C)C(=C)[C@@](C(=O)OC)(C(=O)[C@@](C)(O)C3=O)[C@@]1(C)C/C=C1C(=C/2C)\CC(=O)OC\1(C)C.O=C([O-])CCC(=O)[O-].O=C=O.[H]O[H]
Status: approved, chemically balanced.

Enzymes curated in Swiss-Prot (1 proteins, 1 organisms):
- Penicillium brasilianum: prhA, Multifunctional dioxygenase prhA (A0A1E1FFL0; physiological direction left-to-right; experimental; PMID:27602587)

Literature: PMID:27602587
